An enzyme

[Reaction]
biuret + H2O = urea-1-carboxylate + NH3

[Reactions in KEGG]
Biuret + H2O <=> Urea-1-carboxylate + Ammonia (R05563)

[Substrates]
biuret; H2O

[Products]
urea-1-carboxylate; NH3

[Pathways]
Atrazine degradation (map00791)
Metabolic pathways (map01100)
Microbial metabolism in diverse environments (map01120)

Name of this enzyme: biuret amidohydrolase
EC 3.5.1.84
Class: Hydrolases > Acting on carbon-nitrogen bonds, other than peptide bonds > In linear amides
Systematic name: biuret amidohydrolase
Also called: biuH (gene name)

[Comment]
The enzyme, characterized from the bacterium Rhizobium leguminosarum bv. viciae 3841, participates in the degradation of cyanuric acid, an intermediate in the degradation of s-triazide herbicides such as atrazine [2-chloro-4-(ethylamino)-6-(isopropylamino)-1,3,5-triazine]. The substrate, biuret, forms by the spontaneous decarboxylation of 1-carboxybiuret in the absence of EC 3.5.1.131, 1-carboxybiuret hydrolase.

[Orthologs]
biuret amidohydrolase (biuH, K23359)

[History]
EC 3.5.1.84 created 2000, modified 2008, modified 2019

[References]
Cameron SM et al. A New Family of Biuret Hydrolases Involved in S-Triazine Ring Metabolism. ACS Catal 2011:1075-1082 (2011) PMID:21897878
Esquirol L et al. Structural and biochemical characterization of the biuret hydrolase (BiuH) from the cyanuric acid catabolism pathway of Rhizobium leguminasorum bv. viciae 3841. PLoS One 13:e0192736 (2018) PMID:29425231
Esquirol L et al. An unexpected vestigial protein complex reveals the evolutionary origins of an s-triazine catabolic enzyme. J Biol Chem 293:7880-7891 (2018) PMID:29523689
